Apomorphine
organism not stated, Comparative Toxicogenomics Database, MeSH D001058

Interactions in context:
- CCK protein alternative form results in decreased susceptibility to Apomorphine (PMID 3735805)
- Apomorphine binds to and results in increased activity of DRD1 protein (PMID 10448923, 1347779, 17719177)
- Apomorphine binds to and results in increased activity of DRD2 protein (PMID 10448923, 1347779, 17719177)
- Apomorphine binds to and results in increased activity of DRD3 protein (PMID 7936204)

Effects on cell and tissue processes:
- Apomorphine inhibits the reaction [Iron results in increased membrane lipid catabolic process], in Microsomes (PMID 8397141)
